Candidate Homo sapiens genes, from OCR of the figure and alias matching: TLR4, TLR2, MYD88, HMGB1

Caption: Proposed mechanistic pathway of HMGB1-mediated signaling in human fetal cells. In Phase 1, infectious or non-infectious risk factors associated with spontaneous preterm birth and preterm premature rupture of the membranes cause reactive oxygen species (ROS) formation from mitochondrial and non-mitochondrial origins in fetal membrane cells (44). This ROS causes nuclear HMGB1 to translocate into the cytoplasm. In the cytoplasm, HMGB1 is acetylated or modified by lysosomes and secreted either due to cellular injury (necrosis) or through carriers. HMGB1 can also be secreted in the non-acetylated form. In Phase 2, a feed-forward loop can be established by HMGB1 to enhance the inflammatory condition of the fetal cells. Depending on the concentration, HMGB1 mediates an inflammatory condition to neighboring cells. Higher concentrations of HMGB1 induce TLR2 and lower concentrations promote TLR4-mediated signaling resulting in p38MAPK activation mediated through activation of MAPK series of signaling molecules (MAPKKK →MAPKK →MAPK) (45). p38MAPK can lead to development of senescence phenotype (SP) in human fetal cells. Senescing cells cause a unique inflammatory signature that is known as “Senescence Associated Secretory Phenotype (SASP)”. With SASP, a unique set of proinflammatory cytokines, chemokines, growth factors, angiogenic factors and matrix degrading enzymes and their inhibitors may be activated independently through the p38MAPK pathway or with possible involvement of the NF-κB pathway (34; 35). In the absence of intraamniotic infection this sterile inflammation may produce similar outcomes as the well-defined infection-associated NF-κB pathway. Furthermore, with or without intraamniotic infection, this interaction may also activate HMGB1 and the autocrine effect of HMGB1 will continue the vicious cycle of inflammatory events until delivery. Inflammation seen at term, and in cases with PTB and pPROM, may arise from a senescence-oriented pathway mediated through generation of HMGB1 by oxidative stress or tissue injury.
Paper: HMGB1 Promotes a p38MAPK Associated Non-Infectious Inflammatory Response Pathway in Human Fetal Membranes. Sarah Bredeson, et al. PLoS One. 2014;9(12):e113799. PMC4254744, Figure 6
Pathway figure: HMGB1 Promotes a p38MAPK Associated Non-Infectious Inflammatory Response Pathway in Human Fetal Membranes
